Metallothionein-1X (gene MT1X, UniProt P80297, HMDBP10889, locus 16q13); also called MT-1X, MT-IX, Metallothionein-IX

Organism: Homo sapiens
General function: Involved in metal ion binding
Specific function: Metallothioneins have a high content of cysteine residues that bind various heavy metals; these proteins are transcriptionally regulated by both heavy metals and glucocorticoids
Domains: Metallothio (PF00131)

Associated metabolites:
Cadmium

Gene Ontology:
Function: ion binding; cation binding; metal ion binding; binding

References:
PMID 15489334, PMID 19413330, PMID 15616553, PMID 8119276, PMID 8049263